Relations of Homo sapiens SLC22A23 in Comparative Toxicogenomics Database, through Pathway Commons
This database curates links between chemicals and genes. Its gene-to-gene pairs are inferred by rule, often only because both genes are linked to the same chemical, so the cited papers may not show a direct effect.

SLC22A23 changes the state of BID [PMID 28597291]; CASP1 [PMID 28597291, 32968928]; CASP12 [PMID 28597291]; CASP3 [PMID 18037221, 19466539, 20600802, 22278385, 23201480, 23997112 and 21 more]; GADD45A [PMID 25469469, 28597291]; IL1B [PMID 26881113, 28484287, 28597291, 29611404, 32968928, 34481870 and 4 more]; IL6 [PMID 28597291, 34481870, 34773593, 35481549, 36515797]; JUN [PMID 25469469, 28597291]; MAP3K1 [PMID 10737593, 28597291]; MAPT [PMID 25402454, 28597291]; MT-ND1 [PMID 9452319, 28597291]; PARP1 [PMID 20946892, 24806433, 24875324, 25232110, 26102036, 28597291 and 2 more]; PTK2 [PMID 11181820, 12111836, 12523938, 15033169, 15948157, 16310184 and 34 more]; RAF1 [PMID 10737593, 28597291]; SLC6A3 [PMID 17250655, 28597291]; SNCA [PMID 19287320, 23754278, 28597291]; SQSTM1 [PMID 26409479, 28597291]; TNF [PMID 18700057, 26881113, 28484287, 28597291, 29611404, 30195017 and 5 more].
SLC22A23 has its expression controlled by IFNA1 [PMID 20370541]; IFNA13 [PMID 20370541]; NOG [PMID 27188386]; TGFB1 [PMID 30165855].
SLC22A23 is affected by 1,1'-diethyl-2,2'-cyanine [PMID 28597291]; 17beta-estradiol [PMID 30165855]; 3-methylcholanthrene [PMID 20348232]; Aflatoxin B2 alpha [PMID 30157460]; Arsenic [PMID 25304211]; N(alpha)-methyl-L-tryptophan [PMID 31054353]; S-(1,2-dichlorovinyl)-L-cysteine [PMID 35811015]; Vincristine [PMID 23649840]; aflatoxin B1 [PMID 27153756, 30157460]; all-trans-retinoic acid [PMID 33167477]; aristolochic acid A [PMID 33212167]; benzo[a]pyrene [PMID 20064835, 22316170, 26238291, 30157460]; benzo[a]pyrene diol epoxide I [PMID 26238291]; benzo[e]pyrene [PMID 30157460]; butan-1-ol [PMID 29432896]; butanal [PMID 26079696]; calcitriol [PMID 16002434]; cisplatin [PMID 27392435]; copper(II) sulfate [PMID 19549813]; coumestrol [PMID 19167446]; cyclosporin A [PMID 27989131]; dorsomorphin [PMID 27188386]; formaldehyde [PMID 27905399]; lead(0) [PMID 31636367]; lipopolysaccharide [PMID 35811015].
SLC22A23 is affected by menadione [PMID 20044591]; methapyrilene [PMID 30157460]; nickel sulfate [PMID 22714537]; paracetamol [PMID 21420995]; phenylmercury acetate [PMID 26272509, 27188386]; sulforaphane [PMID 31838189]; sulpiride [PMID 28597291]; sunitinib [PMID 31533062]; valproic acid [PMID 24935251, 27188386, 29154799]; zidovudine [PMID 20370541]; zoledronic acid [PMID 24714768].
SLC22A23 is in a complex with AHR.